Glyceraldehyde 3-Phosphate
Mus musculus, Comparative Toxicogenomics Database, MeSH D005986

Interactions in context:
- [APP protein mutant form co-treated with PSEN1 protein mutant form] results in decreased abundance of Glyceraldehyde 3-Phosphate (PMID 39172838)
- PF-06840003 inhibits the reaction [[APP protein mutant form co-treated with PSEN1 protein mutant form] results in decreased abundance of Glyceraldehyde 3-Phosphate] (PMID 39172838)
- [Enzyme Inhibitors results in decreased activity of FBP1 protein] which results in decreased abundance of Glyceraldehyde 3-Phosphate metabolite (PMID 31974165)
- [amyloid beta-protein (1-42) binds to MAPT protein] which results in decreased abundance of Glyceraldehyde 3-Phosphate (PMID 39172838)
- PF-06840003 inhibits the reaction [[amyloid beta-protein (1-42) binds to MAPT protein] which results in decreased abundance of Glyceraldehyde 3-Phosphate] (PMID 39172838)
- PFKFB1 gene mutant form inhibits the reaction [Metformin results in increased abundance of Glyceraldehyde 3-Phosphate metabolite] (PMID 31974165)
- PFKFB1 gene mutant form results in decreased chemical synthesis of Glyceraldehyde 3-Phosphate metabolite (PMID 31974165)

Effects on cell and tissue processes:
- [Glucose results in increased glyceraldehyde-3-phosphate metabolic process] which results in increased abundance of Glyceraldehyde 3-Phosphate metabolite, in Liver, Hepatocytes, Cells, Cultured (PMID 31974165)
- Mannoheptulose inhibits the reaction [[Metformin results in increased glyceraldehyde-3-phosphate metabolic process] which results in increased abundance of Glyceraldehyde 3-Phosphate metabolite], in Liver, Hepatocytes, Cells, Cultured (PMID 31974165)
- Metformin promotes the reaction [[[Glucose co-treated with S 4048] results in increased glyceraldehyde-3-phosphate metabolic process] which results in increased abundance of Glyceraldehyde 3-Phosphate metabolite], in Liver, Hepatocytes, Cells, Cultured (PMID 31974165)
- Metformin promotes the reaction [[Glucose results in increased glyceraldehyde-3-phosphate metabolic process] which results in increased abundance of Glyceraldehyde 3-Phosphate metabolite], in Liver, Hepatocytes, Cells, Cultured (PMID 31974165)
- Metformin promotes the reaction [[RO-28-0450 results in increased glyceraldehyde-3-phosphate metabolic process] which results in increased abundance of Glyceraldehyde 3-Phosphate metabolite], in Liver, Hepatocytes, Cells, Cultured (PMID 31974165)
- [RO-28-0450 results in increased glyceraldehyde-3-phosphate metabolic process] which results in increased abundance of Glyceraldehyde 3-Phosphate metabolite, in Liver, Hepatocytes, Cells, Cultured (PMID 31974165)
- Aminooxyacetic Acid promotes the reaction [[Glucose results in increased glycerol-3-phosphate metabolic process] which results in increased abundance of Glyceraldehyde 3-Phosphate metabolite], in Liver, Hepatocytes, Cells, Cultured (PMID 31974165)
- Rotenone inhibits the reaction [Aminooxyacetic Acid promotes the reaction [[Glucose results in increased glycerol-3-phosphate metabolic process] which results in increased abundance of Glyceraldehyde 3-Phosphate metabolite]], in Liver, Hepatocytes, Cells, Cultured (PMID 31974165)
- [1,3-butadiene affects glycolytic process] which results in increased abundance of Glyceraldehyde 3-Phosphate, in Lung (PMID 34648870)
- [[Aurintricarboxylic Acid results in increased negative regulation of hexokinase activity] which results in decreased phosphofructokinase activity] which results in decreased abundance of Glyceraldehyde 3-Phosphate metabolite, in Liver, Hepatocytes, Cells, Cultured (PMID 31974165)
- Aminooxyacetic Acid promotes the reaction [[Glucose results in increased positive regulation of glycolytic process] which results in increased abundance of Glyceraldehyde 3-Phosphate metabolite], in Liver, Hepatocytes, Cells, Cultured (PMID 31974165)
- Rotenone inhibits the reaction [Aminooxyacetic Acid promotes the reaction [[Glucose results in increased positive regulation of glycolytic process] which results in increased abundance of Glyceraldehyde 3-Phosphate metabolite]], in Liver, Hepatocytes, Cells, Cultured (PMID 31974165)
